# ETV1 (ETS variant transcription factor 1)

Organism: Homo sapiens
Source: OmniPath curated transcription factor targets

Targets, with the resources that list them (3):
- CDKN2A (cyclin dependent kinase inhibitor 2A): CollecTRI, DoRothEA, HTRI, HTRIdb; PMID 19340300
- CAT (catalase): CollecTRI, DoRothEA, TRRUST; PMID 19763505
- AR (androgen receptor): CollecTRI, DoRothEA, TRRUST; PMID 17505060
